Gene cluster studied by experiment.
Organism: Alteromonas sp. 76-1
Genome: LR136958.1, 3936797-3956397
Loci: ALT761_03413-ALT761_03424
Evidence: growth assay, sequence homology analysis
PMID: 30936857

Genes in order:

ALT761_03413, 1-732 (+): transcription factor, GntR,DBD-SUPERFAMILY + 0039384
ALT761_03414, 974-2437 (+): CAZyme, CBM32 + PL7_5
ALT761_03415, 2543-3484 (-): predicted secreted protein with PEP-CTERM sorting signal
ALT761_03416, 3725-6757 (-): transporter, TC 1.B.14.12.1
ALT761_03417, 6809-9526 (-): CAZyme, PL6_3
ALT761_03418, 9971-10972 (-): CAZyme, PL7_5
ALT761_03419, 11021-12316 (-): transporter, TC 2.A.1.14.25
ALT761_03420, 12392-14713 (-): CAZyme, PL6 + PL6_1
ALT761_03421, 15128-15874 (-): 3-oxoacyl-[acyl-carrier protein] reductase
ALT761_03422, 16646-17524 (+): 3-hydroxyisobutyrate dehydrogenase
ALT761_03423, 17945-18289 (+): cupin domain
ALT761_03424, 18294-19601 (+): transporter, TC 2.A.1.14.25

Name of this entry: alginate degradation locus of Alteromonas sp. 76-1 (PUL0127).